Organism: Homo sapiens

Ligands in cell-cell communication lists:
1. 17-Epiestriol: listed by MetaLinksDB; metabolite binding; score 393
2. 17-Hydroxyprogesterone: listed by MetaLinksDB; metabolite binding; score 443
3. 17a-Ethynylestradiol: listed by MetaLinksDB; metabolite binding; score 230
4. 5b-Dihydrotestosterone: listed by MetaLinksDB; metabolite binding; score 212
5. 9-cis-Retinoic acid: listed by MetaLinksDB; metabolite binding; score 339
6. Aldosterone: listed by MetaLinksDB; metabolite binding; score 413
7. Androstanedione: listed by MetaLinksDB; metabolite binding; score 290
8. Androstenedione: listed by MetaLinksDB; metabolite binding; score 284
9. Androstenol: listed by MetaLinksDB; metabolite binding; score 501; score 498
10. Bexarotene: listed by MetaLinksDB; metabolite binding; score 274
11. Budesonide: listed by MetaLinksDB; metabolite binding; score 322
12. Calcitriol: listed by MetaLinksDB; metabolite binding; score 562
13. Chenodeoxycholic acid: listed by MetaLinksDB; metabolite activation; score 915
14. Cholic acid: listed by MetaLinksDB; metabolite binding; score 716
15. Crustecdysone: listed by MetaLinksDB; metabolite binding; score 334
16. Danazol: listed by MetaLinksDB; metabolite binding; score 347
17. Desoximetasone: listed by MetaLinksDB; metabolite binding; score 389
18. Dexamethasone: listed by MetaLinksDB; metabolite binding; score 300
19. Dihydrotestosterone: listed by MetaLinksDB; metabolite binding; score 436
20. Epitestosterone: listed by MetaLinksDB; metabolite binding; score 291
21. Estradiol: listed by MetaLinksDB; metabolite binding; score 444
22. Ethynodiol Diacetate: listed by MetaLinksDB; metabolite binding; score 351
23. Flunisolide: listed by MetaLinksDB; metabolite binding; score 294
24. Fluocinonide: listed by MetaLinksDB; metabolite binding; score 437
25. Fluorometholone: listed by MetaLinksDB; metabolite binding; score 249
26. Flurandrenolide: listed by MetaLinksDB; metabolite binding; score 346
27. Fluticasone propionate: listed by MetaLinksDB; metabolite binding; score 385
28. Isoursodeoxycholic acid: listed by MetaLinksDB; metabolite binding; score 393
29. Liothyronine: listed by MetaLinksDB; metabolite binding; score 335
30. Lithocholic acid: listed by MetaLinksDB; metabolite binding; score 688
31. Methyltestosterone: listed by MetaLinksDB; metabolite binding; score 352
32. Mifepristone: listed by MetaLinksDB; metabolite binding; score 509
33. Nandrolone: listed by MetaLinksDB; metabolite binding; score 363
34. Norethindrone: listed by MetaLinksDB; metabolite binding; score 446
35. Oleic acid: listed by MetaLinksDB; metabolite binding; score 388
36. PA(16:0/16:0): listed by MetaLinksDB; metabolite binding; score 484
37. Prednisolone: listed by MetaLinksDB; metabolite binding; score 306
38. Progesterone: listed by MetaLinksDB; metabolite binding; score 441
39. Spironolactone: listed by MetaLinksDB; metabolite binding; score 227
40. Stanozolol: listed by MetaLinksDB; metabolite binding; score 301
41. Testosterone: listed by MetaLinksDB; metabolite binding; score 417
42. Testosterone Propionate: listed by MetaLinksDB; metabolite binding; score 310
43. all-trans-Retinoic acid: listed by MetaLinksDB; metabolite binding; score 510

Receptor: NR0B2
Protein name: Nuclear receptor subfamily 0 group B member 2